Automatic matches of the figure's words to Homo sapiens gene names (unchecked): LPA, TAMM41, PGP, PC, TG, MBOAT7

Caption: De novo synthesis of PI starts with the formation of the simple phospholipid PA in the ER. At this point, glycerophospholipid synthesis diverges into two branches: the CDP-DG pathway for the synthesis of PI and the DG pathway for the other ER lipids. CDP-DG is also the precursor of CL but its synthesis takes place in the mitochondria using a different CDP-DG synthase (TAMM41). A selective channelling of C38:4 PA molecules towards the CDP-DG branch might contribute to the enrichment of this species in PI. Once synthesized, PI molecules can be remodelled into C38:4 PI by the Lands cycle, which involves the release of one of their acyl chains and the re-acylation of the resulting LPI via acyltransferases selectively incorporating C18:0 and C20:4 chains in sn-1 and sn-2, respectively. Abbreviations: ER, endoplasmic reticulum; G-3-P, glycerol-3-phosphate; LPA, lysophosphatidic acid; PA, phosphatidic acid; DG, diacylglycerol; PC, phosphatidylcholine; PE, phosphatidylethanolamine; PS, phosphatidylserine; TG, triacylglycerol; PGP, phosphatidylglycerol phosphate; CL, cardiolipin; CDP-DG, CDP-diacylglycerol; PI, phosphatidylinositol; LPI, lysophosphoinositol; FFA, free fatty acid; CTP, cytidine triphosphate; PPi, pyrophosphate; GPAT, glycerol-3-phosphate acyltransferase; AGPAT, acylglycerol-3-phosphate acyltransferase; PAP, phosphatidate phosphatase; DGK, diacylglycerol kinase; CDS, CDP-diacylglycerol synthase; TAMM41, TAM41 mitochondrial translocator assembly and maintenance homologue; PIS, phosphatidylinositol synthase; PLA1/2, phospholipases A1/A2; AGPAT8, 2-acylglycerol-3-phosphate acyltransferase 8; MBOAT7, membrane bound O-acyltransferase 7.
Paper: How is the acyl chain composition of phosphoinositides created and does it matter?. David Barneda, et al. Biochem Soc Trans. 2019 Oct 31;47(5):1291-1305. PMC6824679, Figure 2
Pathway figure: Synthesis of phosphatidylinositol and acyl chain remodelling
